Hemigossypol (cpd06574) in ModelSEED biochemistry

formula C15H16O4, charge 0, mass 260.0; SMILES Cc1cc(O)c2c(C=O)c(O)c(O)c(C(C)C)c2c1; InChIKey WWHRTLINNBKCGL-UHFFFAOYSA-N

KEGG C09680; MetaCyc CPD-9525

Formed in:
- H2O + O2 + desoxyhemigossypol <=> H2O2 + Hemigossypol (rxn25325)
Consumed in:
- 2 Hemigossypol => 2 H+ + Gossypol (rxn25326)
- Hemigossypol => hemigossypolone (rxn25420)
- 2 Hemigossypol + Acceptor <=> Gossypol + Donor-H2 (rxn44316)
- O2 + 4 Hemigossypol => 2 H2O + 2 Gossypol (rxn58527)